N(6)-propanoyl-L-lysyl-[protein] (cpd42530) in ModelSEED biochemistry

Formed in:
- Propionyl-CoA + L-lysyl-[protein] <=> CoA + H+ + N(6)-propanoyl-L-lysyl-[protein] (rxn53621)
Consumed in:
- H2O + NAD + N(6)-propanoyl-L-lysyl-[protein] <=> Nicotinamide + 3''-O-propanoyl-ADP-D-ribose + L-lysyl-[protein] (rxn49552)